SDC1
Organism: Homo sapiens
Protein name: Syndecan-1

Receptors in cell-cell communication lists:
ADGRA2 (Adhesion G protein-coupled receptor A2): listed by CellChatDB v2, CellPhoneDB v5, ConnectomeDB2025, ICELLNET v2, OmniPath ligrecextra; ADGRA signalling; cell-cell contact; Signaling by Syndecan; ligand-receptor; Adhesion GPCR; PMID 31462748, 30477585